Bifunctional methylenetetrahydrofolate dehydrogenase/cyclohydrolase, mitochondrial (gene MTHFD2, UniProt Q0P5C2, BMDBP00374)

Organism: Bos taurus
Type: enzyme
EC: 1.5.1.15, 3.5.4.9
General function: Coenzyme transport and metabolism
Specific function: Although its dehydrogenase activity is NAD-specific, it can also utilize NADP at a reduced efficiency.

Reactions
5,10-Methenyltetrahydrofolic acid + NADH <=> 5,10-Methylene-THF + NAD

Pathways
Folate Metabolism (SMP0087196)

Associated metabolites
Magnesium; NAD; 5,10-Methenyltetrahydrofolic acid; NADH; 5,10-Methylene-THF